EC 2.3.1.67: 1-alkylglycerophosphocholine O-acetyltransferase (BRENDA) (part 1 of 3)
Synonyms: 1-alkyl-2-lyso-sn-glycero-3-phosphocholine acetyltransferase, acetyl-CoA:1-alkyl-2-lyso-sn-glycero-3-phosphocholine 2-O-acetyltransferase, acetyl-CoA:1-O-alkyl-2-lyso-sn-glycero-3-phosphocholine acetyltransferase, acetyl-CoA:1-O-alkyl-sn-glycero-3-phosphocholine acetyltransferase, acetyl-CoA:lyso-PAF acetyltransferase, acetyl-CoA:lysoPAF acetyltransferase, acetyl-coenzyme A:1-alkyl-2-lyso-sn-glycero-3-phosphocholine acetyltransferase, acetyl-coenzymeA:lysoPAF acetyltransferase, acetyltransferase, 1-alkyl-2-lysolecithin, acetyltransferase, 1-alkylglycerophosphocholine, acyl-CoA:1-alkyl-sn-glycero-3-phosphocholine acyltransferase, blood platelet-activating factor acetyltransferase, lpafat1, LPCAT1, LPCAT2, lyso-GPC:acetyl CoA acetyltransferase, lyso-PAF acetyltransferase, lyso-PAF acetyltransferase:LPC acyltransferase 1, lyso-PAF AT, lyso-PAF-acetyltransferase, lyso-PAF-AcT, Lyso-PAF-AT, lyso-PAF:acetyl-CoA acetyltransferase, lyso-PAFAT, lyso-platelet activating factor:acetyl-CoA acetyltransferase, lyso-platelet-activating factor acetyltranferase, lyso-platelet-activating factor:acetyl-CoA acetyltransferase, lysoPAF-AT, lysoPAF:acetyl CoA acetyltransferase, lysoPAFAT, lysophosphatidylcholine acyltransferase (LPCAT2)/lyso-PAF acetyltransferase, lysophosphatidylcholine acyltransferase 1, mLysoPAFAT/LPCAT2, PAF acetyltransferase, platelet-activating factor acylhydrolase, platelet-activating factor-synthesizing enzyme
KEGG pathways: Ether lipid metabolism

Protein in Homo sapiens: studied in [Lee 1992, Ninio 1988, Yamazaki 1994, Garcia 1993, Nomikos 2003, Owen 2005, Fragopoulou 2005, Tsoupras 2008, Egea 2008, Detopoulou 2009, Detopoulou 2015, Vlachogianni 2015, Gavriil 2019, Argyrou 2017]; LPCAT2 (Q7L5N7) [Tosaki 2007, Shindou 2007, Ntzouvani 2013]; LPCAT2 (Q7L5N7) (LPCAT2 (Q7L5N7): gene Lpcat2) [Tarui 2014]
Natural substrates and products in Homo sapiens: acetyl-CoA + 1-O-alkyl-sn-glycero-3-phosphocholine -> CoA + 2-acetyl-1-alkyl-6-phosphocholine (final step in remodelling pathway of PAF biosynthesis) [Lee 1992]; acetyl-CoA + 1-alkyl-sn-glycero-3-phosphocholine -> CoA + 2-acetyl-1-alkyl-sn-glycero-3-phosphocholine [Owen 2005, Tarui 2014]; acetyl-CoA + lyso-platelet-activating factor -> platelet-activating factor + CoA [Tosaki 2007]; enzyme is induced by bacterial endotoxin. The enzyme catalyzes not only biosynthesis of PAF from lyso-PAF but also incorporation of arachidonoyl-CoA to produce PAF precursor membrane glycerophospholipids (lysophosphatidylcholine acyltransferase activity). Under resting conditions, the enzyme prefers arachidonoyl-CoA and contributes to membrane biogenesis. Upon acute inflammatory stimulation with lipopolysaccharide, the activated enzyme utilizes acetyl-CoA more efficiently and produces PAF [Shindou 2007]; 1-O-hexadecyl-sn-glycero-3-phosphocholine + acetyl-CoA -> 1-O-hexadecyl-2-acetyl-sn-glycero-3-phosphocholine + CoA (lyso-PAF, lyso-platelet-activating factor; product: PAF, platelet-activating factor) [Tsoupras 2008, Egea 2008, Detopoulou 2009]; acetyl-CoA + lyso-platelet-activating factor -> ? [Gavriil 2019]; acetyl-CoA + lyso-platelet activating factor -> CoA + platelet activating factor [Argyrou 2017]
Substrates and products in Homo sapiens: acetyl-CoA + acyl-lyso-glycero-3-phosphocholine -> CoA + acetyl-acyl-glycero-3-phosphocholine [Lee 1992]; acetyl-CoA + alk-1-enyl-lyso-glycero-3-phosphoethanolamine -> CoA + acetyl-alk-1-enyl-glycero-3-phosphoethanolamine [Lee 1992]; acetyl-CoA + alkyl-lyso-glycero-3-phosphoethanolamine -> CoA + 2-acetyl-alkyl-glycero-3-phosphoethanolamine [Lee 1992]; acetyl-CoA + alkyl-lyso-monomethylethanamine -> ? [Lee 1992]; acetyl-CoA + alkyl-lyso-N',N'-dimethylethanamine -> ? [Lee 1992]; acetyl-CoA + alkyl-sn-glycero-3-phosphocholine -> CoA + 2-acetyl-1-alkyl-sn-glycero-3-phosphocholine (alkyl-lyso-sn-glycero-3-phosphocholine is preferred to its saturated counterpart as substrate) [Lee 1992]; acetyl-CoA + octadecyl-lyso-sn-glycero-3-phosphocholine -> CoA + 2-acetyl-1-octadecyl-sn-glycero-3-phosphocholine [Lee 1992]; propionyl-CoA + alkyl-lyso-glycero-phosphocholine -> CoA + 2-propionyl-1-alkyl-sn-glycero-3-phosphocholine [Lee 1992]; acetyl-CoA + 1-hexadecyl-2-lyso-sn-glycero-3-phosphocholine -> CoA + 2-acetyl-1-hexadecyl-sn-glycero-3-phosphocholine (40% higher activity respect to the C18 analogue) [Ninio 1988]; acetyl-CoA + 1-octadecyl-2-lyso-sn-glycero-3-phosphocholine -> CoA + 2-acetyl-1-octadecyl-sn-glycero-3-phosphocholine [Ninio 1988]; acetyl-CoA + acetyl-phosphatidylcholine -> ? [Ninio 1988]; acetyl-CoA + lyso-phosphatidylcholine -> CoA + 2-acetyl-1-acylphosphatidylcholine [Ninio 1988]; acetyl-CoA + lyso-phosphatidylethanolamine -> CoA + 2-acetyl-1-acyl-phosphatidylethanolamine [Ninio 1988]; acetyl-CoA + phosphatidylcholine -> ? [Ninio 1988]; acetyl-CoA + hexadecyl-lyso-sn-glycero-3-phosphocholine -> CoA + 2-acetyl-1-hexadecyl-sn-glycero-3-phosphocholine [Yamazaki 1994]; acetyl-CoA + 1-O-alkyl-sn-glycero-3-phosphocholine -> ? [Nomikos 2003]; acetyl-CoA + lyso-platelet-activating factor -> platelet-activating factor + CoA (intracellular redox state involved in regulating synthesis of platelet-activating factor (PAF)) [Tosaki 2007]; acetyl-CoA + lyso-platelet-activating factor -> platelet-activating factor + CoA [Shindou 2007, Fragopoulou 2005]; lyso-platelt activating factor + acetyl-CoA -> ? [Tsoupras 2008]; acetyl-CoA + 1-alkyl-sn-glycero-3-phosphocholine -> CoA + 2-acetyl-1-alkyl-sn-glycero-3-phosphocholine (substrates are d31-16:0 LPC or d4-lyso-PAF) [Tarui 2014]
Cofactors in Homo sapiens: acetyl-CoA [Tsoupras 2008, Egea 2008, Detopoulou 2009, Tarui 2014]
Metals and ions in Homo sapiens: Ca2+ (optimal activity at 0.0002 mM) [Lee 1992]; Ca2+ [Egea 2008]; Ca2+ (isoform Lyso-PAF ATC is activated by 2.8 mM Ca2+ in assay conditions) [Gavriil 2019]
Activators (+) in Homo sapiens: AMP-dependent protein kinase [Lee 1992]; bovine serum albumin (optimal concentration of 1-1.5 mg/ml at short incubation periods and 2-2.5 mg bovine serum albumin/ml during longer incubation periods) [Lee 1992]; A23187 [Ninio 1988]; N-formyl-methionyl-leucyl-phenylalanine (stimulation is dependent on the preincubation of cells with cytochalasin B, addition of tumor necrosis factor increases 50% alkyl-2-acetyl-sn-glycero-3-phosphocholine production) [Garcia 1993]; diethyl maleate (enhanced 3-fold upon treatment with 5 mM H2O2) [Tosaki 2007]; H2O2 (increased in concentration-dependent manner, fast but transitory activation, concentrations of H2O2 ranging from 1 to 10 mM, maximal effect at 10 mM, maximum reached within 20 min) [Tosaki 2007]; membrane-permeable oxidants more effective to provoke synthesis of platelet-activating factor (PAF), no effect on synthesis of platelet-activating factor (PAF) observed in cells treated with 10 mM 2,2'-azobis(2-amidinopropane) dihydrochloride or with 5 mM hydrophobic cumen hydroperoxide [Tosaki 2007]; NaF (slightly increases activity) [Fragopoulou 2005]; calcium calmodulin-dependent protein kinase [Egea 2008]; mitogen-activated protein p38 (MAP kinase p38) [Egea 2008]; activated by a phosphorylation mechanism [Egea 2008]; 500 ml/day of low-fat milk fortified with phytosterols, linoleic and alpha linolenic acids, vitamin C, vitamin E, vitamin A, vitamin B6, vitamin B12, folic acid, magnesium and selenium has no effect on the enzyme activity in vivo [Ntzouvani 2013]; interleukin 1beta (2.5 ng/ml, induces 2fold increase in intracellular platelet activating factor levels against non-stimulated cells, as well as in the specific activity of acetyl-CoA:lyso-PAF acetyltransferase at 3 h. Effect is inhibited in presence of tyrosol or resveratrol) [Vlachogianni 2015]; EDTA (isoform Lyso-PAF ATE is activated by 1.4 mM EDTA in assay conditions) [Gavriil 2019]
Inhibitors (-) in Homo sapiens: Arachidonoyl-CoA [Lee 1992]; diisopropylfluorophosphate [Lee 1992]; EGTA [Lee 1992]; MgCl2 [Lee 1992]; MnCl2 [Lee 1992]; N-ethylmaleimide [Lee 1992]; p-bromophenacyl bromide [Lee 1992]; p-chloromercuribenzoate [Lee 1992]; palmitoyl-CoA [Lee 1992]; palmitoyllyso-glycero-3-phosphocholine [Lee 1992]; 1-O-alkyl-2-acetyl-sn-glycero-3-phosphocholine (irreversible inhibition dependent of both 1-O-alkyl-2-acetyl-sn-glycero-3-phosphocholine and enzyme concentration) [Ninio 1988]; 1-O-alkyl-sn-glycero-3-phosphocholine (inhibition at high concentrations due to its detergent effect) [Ninio 1988]; lysophosphatidylcholine (inhibition at high concentrations due to its detergent effect) [Ninio 1988]; phenylmethylsulfonyl fluoride (30% inhibition at 50 mM) [Ninio 1988]; honokiol (IC50: 0.06 mM, reversible inhibition) [Yamazaki 1994]; magnolol (IC50: 0.07 mM, reversible inhibition) [Yamazaki 1994]; nordihydroguaiaretic acid (IC50: 0.06 mM) [Yamazaki 1994]; phosphatidic acid [Garcia 1993]; propanolol [Garcia 1993]; 6-hydroxy-2,5,7,8-tetramethylchroman-2-carboxylic acid (i.e. Trolox, reduces production of platelet-activating factor (PAF) in H2O2-treated HUVEC cells) [Tosaki 2007]; N-acetylcysteine (reduces production of platelet-activating factor (PAF) in H2O2-treated HUVEC cells) [Tosaki 2007]; pyrrolidinecarbodithioic acid (i.e. PDTC, reduces production of platelet-activating factor (PAF) in H2O2-treated HUVEC cells) [Tosaki 2007]; 2-mercaptoethanol [Fragopoulou 2005]; CaCl2 (10 mM, 46% inhibition) [Fragopoulou 2005]; dithiothreitol [Fragopoulou 2005]; EDTA (1 mM, 47% inhibition) [Fragopoulou 2005]; lopinavir-r (remaining activity in human mesangial cells: 76%. By contrast no effect on activity is observed in blood of naiive patients treated with the drug) [Tsoupras 2008]; tenofovir-DF (remaining activity in human mesangial cells: 32%. By contrast no effect on activity is observed in blood of naiive patients treated with the drug) [Tsoupras 2008]; 500 ml/day of low-fat milk fortified with phytosterols, linoleic and alpha linolenic acids, vitamin C, vitamin E, vitamin A, vitamin B6, vitamin B12, folic acid, magnesium and selenium has no effect on the enzyme activity in vivo [Ntzouvani 2013]; 3,4-dichloro-1-(4,5-dichloro-2-methoxyphenyl)-1H-pyrrole-2,5-dione [Tarui 2014]; 3-chloro-1-(3-chloro-4-methoxyphenyl)-4-(2-methoxyphenoxy)-1H-pyrrole-2,5-dione [Tarui 2014]; 3-chloro-1-(4,5-dichloro-2-methoxyphenyl)-4-(2-hydroxyanilino)-1H-pyrrole-2,5-dione [Tarui 2014]
Inhibitors (-) in Homo sapiens: 3-chloro-4-(morpholin-4-yl)-1-(4-phenoxyphenyl)-1H-pyrrole-2,5-dione [Tarui 2014]; butyl 4-(3,4-dichloro-2,5-dioxo-2,5-dihydro-1H-pyrrol-1-yl)benzoate (80.4% inhibition at 0.02 mM) [Tarui 2014]; methyl 4-(3,4-dichloro-2,5-dioxo-2,5-dihydro-1H-pyrrol-1-yl)benzoate [Tarui 2014]; methyl 4-[3-chloro-2,5-dioxo-4-(4-sulfamoylanilino)-2,5-dihydro-1H-pyrrol-1-yl]benzoate [Tarui 2014]; identification of LPCAT2-specific inhibitors in order to ameliorate platelet-activating factor-related inflammatory diseases: N-phenylmaleimide derivatives are selected from a 174000-compound library using fluorescence-based high-throughput screening followed by the evaluation of the effects on LPCAT1 and LPCAT2 activities, cell viability, and cellular platelet-activating factor production. The selected compounds have low inhibitory effects on enzyme LPCAT1 activity which is mostly expressed in the lungs where it produces platelet-activating factor, indicating that adverse effects on respiratory functions may be avoided. Structure-activity relationship, overview [Tarui 2014]; propan-2-yl 4-(3,4-dichloro-2,5-dioxo-2,5-dihydro-1H-pyrrol-1-yl)benzoate (95.2% inhibition at 0.02 mM) [Tarui 2014]; propan-2-yl 4-(3-chloro-2,5-dioxo-2,5-dihydro-1H-pyrrol-1-yl)benzoate (competitively inhibits the lyso-PAFAT activity with acetyl-CoA) [Tarui 2014]; propan-2-yl 4-[3-chloro-4-(2-hydroxyanilino)-2,5-dioxo-2,5-dihydro-1H-pyrrol-1-yl]benzoate (83.1% inhibition at 0.02 mM) [Tarui 2014]; propan-2-yl 4-[3-chloro-4-(morpholin-4-yl)-2,5-dioxo-2,5-dihydro-1H-pyrrol-1-yl]benzoate [Tarui 2014]; propyl 4-(3,4-dichloro-2,5-dioxo-2,5-dihydro-1H-pyrrol-1-yl)benzoate (85.4% inhibition at 0.02 mM) [Tarui 2014]; resveratrol (0.157 microM, results in 50% inhibition in interleukin 1beta effect on catalytic activity) [Vlachogianni 2015]; tyrosol (0.048 microM, results in 50% inhibition in interleukin 1beta effect on catalytic activity) [Vlachogianni 2015]
IC50 in Homo sapiens: 0.06 mM for nordihydroguaiaretic acid (IC50: 0.06 mM) [Yamazaki 1994]; 0.06 mM for honokiol (IC50: 0.06 mM, reversible inhibition) [Yamazaki 1994]; 0.07 mM for magnolol (IC50: 0.07 mM, reversible inhibition) [Yamazaki 1994]; 0.0003 mM for propyl 4-(3,4-dichloro-2,5-dioxo-2,5-dihydro-1H-pyrrol-1-yl)benzoate (pH 7.4, 37°C) [Tarui 2014]; 0.00033 mM for butyl 4-(3,4-dichloro-2,5-dioxo-2,5-dihydro-1H-pyrrol-1-yl)benzoate (pH 7.4, 37°C) [Tarui 2014]; 0.00047 mM for propan-2-yl 4-(3-chloro-2,5-dioxo-2,5-dihydro-1H-pyrrol-1-yl)benzoate (pH 7.4, 37°C) [Tarui 2014]; 0.00116 mM for 3-chloro-4-(morpholin-4-yl)-1-(4-phenoxyphenyl)-1H-pyrrole-2,5-dione (pH 7.4, 37°C) [Tarui 2014]; 0.00127 mM for propan-2-yl 4-(3,4-dichloro-2,5-dioxo-2,5-dihydro-1H-pyrrol-1-yl)benzoate (pH 7.4, 37°C) [Tarui 2014]; 0.00758 mM for 3-chloro-1-(3-chloro-4-methoxyphenyl)-4-(2-methoxyphenoxy)-1H-pyrrole-2,5-dione (pH 7.4, 37°C) [Tarui 2014]; 0.0116 mM for methyl 4-(3,4-dichloro-2,5-dioxo-2,5-dihydro-1H-pyrrol-1-yl)benzoate (pH 7.4, 37°C) [Tarui 2014]; 0.0133 mM for propan-2-yl 4-[3-chloro-4-(2-hydroxyanilino)-2,5-dioxo-2,5-dihydro-1H-pyrrol-1-yl]benzoate (pH 7.4, 37°C) [Tarui 2014]; 0.0171 mM for 3,4-dichloro-1-(4,5-dichloro-2-methoxyphenyl)-1H-pyrrole-2,5-dione (pH 7.4, 37°C) [Tarui 2014]; 0.02 mM for 3-chloro-1-(4,5-dichloro-2-methoxyphenyl)-4-(2-hydroxyanilino)-1H-pyrrole-2,5-dione (pH 7.4, 37°C) [Tarui 2014]; 0.02 mM for propan-2-yl 4-[3-chloro-4-(morpholin-4-yl)-2,5-dioxo-2,5-dihydro-1H-pyrrol-1-yl]benzoate (pH 7.4, 37°C) [Tarui 2014]; 0.02 mM for methyl 4-[3-chloro-2,5-dioxo-4-(4-sulfamoylanilino)-2,5-dihydro-1H-pyrrol-1-yl]benzoate (pH 7.4, 37°C) [Tarui 2014]
KM in Homo sapiens: 0.00921 mM for lyso-platelet-activating factor (total membrane fractions of mesangial cells) [Fragopoulou 2005]; 0.0712 mM for acetyl-CoA (total membrane fractions of mesangial cells) [Fragopoulou 2005]
Specific activity in Homo sapiens: influence of phospholipids on specific activity at 37°C [Ninio 1988]; exogenous addition of lyso-platelet-activating factor (PAF) without effect on acetyltransferase activity, block of enzyme activity by a tyrosine kinase inhibitor and a calmodulin antagonist in H2O2-stimulated cells suggests involvement of tyrosine kinase and calcium/calmodulin-dependent protein kinase in regulation of enzyme activity [Tosaki 2007]; specific activity of 32.4%, 1.7 ng/microl Tenofovir-DF in the cell incubation medium of HMC [Tsoupras 2008]; specific activity of 76.2%, 1.9 ng/microl Lopinavir-r in the cell incubation medium of HMC [Tsoupras 2008]; 0.0000041 µmol/min/mg (median activity of lyso-PAF-acetyltransferase in leukocyte homogenates of patients with heart failure) [Detopoulou 2009]
Function in Homo sapiens: physiological function (a key metabolic enzyme of platelet-activating factor (PAF) syntesis, a potent inflammatory lipid mediator. Platelet-activating factor (1-O-alkyl-2-acetyl-sn-glycero-3-phosphocholine) is a biologically active phospholipid implicated in physiological as well as pathological inflammatory processes such as atherogenesis. It affects several critical points of atherogenesis including thrombosis, inflammation and oxidation. Common risk factors for atherosclerosis, namely diabetes, cigarette smoking, oxidised low-density lipoprotein (LDL) and systemic inflammation, share elevated PAF and PAF-like lipids as a common feature) [Ntzouvani 2013]; evolution (two entities of lyso-PAFAT belonging to the 1-acylglycerol-3-phosphate O-acyltransferase (AGPAT) family: a constitutively expressed lyso-PAFAT, LPCAT1,and an inducible lyso-PAFAT, LPCAT2. LPCAT1 is mainly expressed in the lungs and produces PAF and dipalmitoyl-phosphatidylcholine, which is a main component of a pulmonary surfactant essential for respiration. LPCAT2 is mainly expressed in inflammatory cells and also possesses biosynthetic activities for PAF and cellular membrane phosphatidylcholine) [Tarui 2014]; metabolism (following extracellular stimulation, platelet-activating factor is rapidly biosynthesized via a remodeling pathway in inflammatory cells such as macrophages and neutrophils. In the remodeling pathway, one of the membrane phospholipids, 1-O-alkyl-2-acyl-sn-glycero-3-phosphocholine is hydrolyzed by phospholipase A2 to produce free fatty acids and lyso-PAF (1-O-alkyl-2-hydroxy-sn-glycero-3-phosphocholine). Acetyl-CoA:lyso-PAF acetyltransferase (lyso-PAFAT) subsequently converts lyso-PAF to PAF, which is rapidly degraded to lyso-PAF and acetic acid by PAF acetylhydrolases, terminating its effects) [Tarui 2014]; physiological function (platelet-activating factor (PAF) is a potent pro-inflammatory phospholipid mediator. In response to extracellular stimuli, PAF is rapidly biosynthesized by lyso-PAF acetyltransferase. Under inflammatory conditions, LPCAT2, but not LPCAT1, is activated and upregulated to produce the platelet-activating factor) [Tarui 2014]
Expression in Homo sapiens: up-regulated (lysoPAF-AT shows a significant activation after 1-h infection with a maximum activity at 2-h infection with Salmonella enteritidis) [Egea 2008]; up-regulated (under inflammatory conditions, LPCAT2, but not LPCAT1, is activated and upregulated to produce the platelet-activating factor) [Tarui 2014]; down-regulated (wine extracts (Robola and Cabernet Sauvignon) inhibit the enzyme activity 6 h after meal consumption) [Argyrou 2017]; up-regulated (the specific activity of the enzyme is increased 6 h after meal consumption) [Argyrou 2017]
Localisation in Homo sapiens: microsome [Lee 1992, Tarui 2014]; membrane [Yamazaki 1994, Nomikos 2003]; microsome (microsomal protein with three putative membrane-spanning domains) [Shindou 2007]
Source tissue in Homo sapiens: HL-60 cell (differentiated) [Lee 1992]; spleen (most abundant) [Lee 1992]; neutrophil (polymorphonuclear, ionophore A23187 stimulates) [Ninio 1988]; kidney (cortex and medulla) [Nomikos 2003]; neutrophil (acid stress activates the enzyme) [Owen 2005]; HUVEC cell (activity is enhanced in H2O2-treated cells) [Tosaki 2007]; HUVEC cell (H2O2-stimulated) [Tosaki 2007]; kidney [Fragopoulou 2005]; mesangial cell (the enzyme is activated under inflammatory conditions) [Fragopoulou 2005]; blood [Tsoupras 2008, Detopoulou 2009]; HMC cell (human mesangial cell line) [Tsoupras 2008]; mesangial cell (human mesangial cell line) [Tsoupras 2008]; Caco-2 cell [Egea 2008]; leukocyte [Detopoulou 2009, Ntzouvani 2013, Gavriil 2019, Argyrou 2017]; macrophage [Tarui 2014]; U-937 cell [Vlachogianni 2015, Argyrou 2017]
pH optimum in Homo sapiens: 6.9 (assay at) [Lee 1992]; 6.9 (optimal pH) [Lee 1992]; 7 (assay at) [Ninio 1988]; 7.5 (assay at) [Garcia 1993]; 7.2-7.4 [Fragopoulou 2005]; 7.4 (assay at) [Tsoupras 2008, Tarui 2014]; 7.4 (activity assay) [Tsoupras 2008, Detopoulou 2009]; 6.9 (activity assay) [Egea 2008]
pH range in Homo sapiens: 6-9 (pH 6.0: about 80% of maximal activity, pH 9.0: about 70% of maximal activity) [Fragopoulou 2005]
Temperature optimum in Homo sapiens: 37 °C (assay at) [Lee 1992, Ninio 1988, Yamazaki 1994, Tsoupras 2008, Tarui 2014]; 37 °C (activity assay at) [Tosaki 2007]; 37 °C [Fragopoulou 2005]; 37 °C (activity assay) [Tsoupras 2008, Egea 2008, Detopoulou 2009]
Thermal stability in Homo sapiens: 37 °C (85% loss of activity after 2 h, 35% loss of activity after 2 h in the presence of DTT and 1-alkyl-2-lyso-sn-glycero-3-phosphate, microsomal preparation) [Ninio 1988]
Stability in Homo sapiens: dithiothreitol, 1 mM stabilizes microsomal preparation [Lee 1992, Ninio 1988]; 1-alkyl-sn-glycero-3-phosphocholine at low concentration and lysophosphatidylcholine stabilizes microsomal preparation [Ninio 1988]
Cloning in Homo sapiens: expression in CHO-S and CHO-S-PAFR cells [Tarui 2014]; gene LPCAT2, recombinant expression of FLAG-tagged human LPCAT2 in CHO cells [Tarui 2014]
Purification in Homo sapiens: partial [Fragopoulou 2005]; cell extracts are prepared [Egea 2008]
Application in Homo sapiens: medicine (the results increases the understanding of the clinical implications of platelet-activating factor inhibition with regard to HIV infection) [Tsoupras 2008]; medicine (study on the impact of diet on platelet-activating factor metabolism. Platelet-activating factor is inversely correlated with antioxidant-rich foods (herbal drinks and coffee), the dietary antioxidant capacity as well as a dietary pattern characterized by legumes, vegetables, poultry and fish. Platelet-activating factor is positively correlated to percentage of fat intake. Lyso-PAF acetyltransferase is also negatively associated with healthy patterns (fruits, nuts and herbal drinks, and a pattern rich in olive oil and whole-wheat products), as well as the dietary antioxidant capacity and percentage of monounsaturated fatty acids) [Detopoulou 2015]; analysis (procedure for identification of LPCAT2-specific inhibitors via high-throughput screening) [Tarui 2014]; drug development (identification of LPCAT2-specific inhibitors in order to ameliorate PAF-related inflammatory diseases, fluorescence-based high-throughput library screening) [Tarui 2014]
Names used in Homo sapiens: acetyl-CoA:1-O-alkyl-sn-glycero-3-phosphocholine acetyltransferase [Nomikos 2003, Fragopoulou 2005]; lyso-PAF AT [Nomikos 2003, Fragopoulou 2005, Ntzouvani 2013, Argyrou 2017]; acetyl-CoA:lysoPAF acetyltransferase [Owen 2005, Tosaki 2007]; acetyl-CoA:1-O-alkyl-2-lyso-sn-glycero-3-phosphocholine acetyltransferase [Tosaki 2007]; acetyl-CoA:lyso-PAF acetyltransferase [Shindou 2007, Tarui 2014, Gavriil 2019]; lpafat1 [Shindou 2007]; lyso-PAF acetyltransferase:LPC acyltransferase 1 [Shindou 2007]; lyso-PAF acetyltransferase [Fragopoulou 2005, Argyrou 2017]; lyso-PAF-acetyltransferase [Tsoupras 2008, Detopoulou 2009]; Lyso-PAF-AT [Tsoupras 2008, Detopoulou 2009]; acetyl-coenzymeA:lysoPAF acetyltransferase [Egea 2008]; lysoPAF-AT [Egea 2008]; lyso-PAF:acetyl-CoA acetyltransferase [Detopoulou 2009]; lyso-platelet-activating factor acetyltransferase [Ntzouvani 2013, Gavriil 2019]; LPCAT2 [Tarui 2014]; lyso-PAFAT [Tarui 2014]; Lyso-PAF ATC (inflammatory isoform) [Gavriil 2019]; Lyso-PAF ATE (non-inflammatory isoform) [Gavriil 2019]; acetyl-CoA: lyso-PAF acetyltransferase [Argyrou 2017]

Protein in Mus musculus: studied in [Svetlov 1997, Shindou 2005]; Lpcat2 (Q8BYI6) [Shindou 2007, Morimoto 2014]; Lpcat2 (Q8BYI6) (Lpcat2 (Q8BYI6): mouse; female mice, 8 weeks old, induced with experimental allergic encephalomyelitis (EAE), induction phase, acute phase, and chronic phase, C57BL/6 genetic background) [Kihara 2008]; Lpcat1 (Q3TFD2) [Harayama 2008]; Lpcat2 (Q8BYI6) (Lpcat2 (Q8BYI6): gene Lpcat2; gene Lpcat2) [Yamazaki 2013]; Lpcat2 (Q8BYI6) (Lpcat2 (Q8BYI6): gene Lpcat2) [Tarui 2014]
Natural substrates and products in Mus musculus: the enzyme is activated 1. by a second-order time course after stimulation with platelet-activating factor receptor, 2. by a minute-order time course after LPS stimulation in the MyD88-dependent and p38 MAPK-dependent pathway, and 3. by an hour-order time course after LPS-stimulation in the MyD88-independent and TRIF-independent pathway [Shindou 2005]; enzyme is induced by bacterial endotoxin. The enzyme catalyzes not only biosynthesis of PAF from lyso-PAF but also incorporation of arachidonoyl-CoA to produce PAF precursor membrane glycerophospholipids (lysophosphatidylcholine acyltransferase activity). Under resting conditions, the enzyme prefers arachidonoyl-CoA and contributes to membrane biogenesis. Upon acute inflammatory stimulation with lipopolysaccharide, the activated enzyme utilizes acetyl-CoA more efficiently and produces PAF [Shindou 2007]; acetyl-CoA + lyso-platelet-activating factor -> platelet-activating factor + CoA [Kihara 2008]; 1-O-hexadecyl-sn-glycero-3-phosphocholine + acetyl-CoA -> 1-O-hexadecyl-2-acetyl-sn-glycero-3-phosphocholine + CoA (lyso-PAF, lyso-platelet-activating factor; product: PAF, platelet-activating factor) [Harayama 2008]; acetyl-CoA + 1-alkyl-sn-glycero-3-phosphocholine -> CoA + 2-acetyl-1-alkyl-sn-glycero-3-phosphocholine [Morimoto 2014, Tarui 2014]; LPCAT2 also possesses lysophosphatidylcholine acyltransferase, EC: 2.3.1.23, activity that catalyzes the incorporation of arachidonoyl-CoA into membrane phosphatidylcholine [Morimoto 2014]
Substrates and products in Mus musculus: acetyl-CoA + 1-hexadecyl-2-lyso-sn-glycero-3-phosphocholine -> CoA + 2-acetyl-1-hexadecyl-sn-glycero-3-phosphocholine [Svetlov 1997]; acetyl-CoA + 1-octadecyl-2-lyso-sn-glycero-3-phosphocholine -> CoA + 2-acetyl-1-octadecyl-sn-glycero-3-phosphocholine [Svetlov 1997]; acetyl-CoA + alk-1-enyl-lyso-glycero-3-phosphoethanolamine -> CoA + acetyl-alk-1-enyl-glycero-3-phosphoethanolamine [Svetlov 1997]; acetyl-CoA + octadecyl-lyso-sn-glycero-3-phosphocholine -> CoA + 2-acetyl-1-octadecyl-sn-glycero-3-phosphocholine [Svetlov 1997]; acetyl-CoA + lyso-platelet-activating factor -> platelet-activating factor + CoA [Shindou 2007]; acetyl-CoA + lyso-platelet-activating factor -> platelet-activating factor + CoA (metabolic processing of platelet-activating factor (PAF) in naive and experimental allergic encephalomyelitis (EAE) mice) [Kihara 2008]; LPCAT1 recognizes a wide range of acyl-CoAs as substrates, ranging from acetyl-CoA to palmitoyl-CoA [Harayama 2008]; acetyl-CoA + 1-alkyl-sn-glycero-3-phosphocholine -> CoA + 2-acetyl-1-alkyl-sn-glycero-3-phosphocholine (substrates are d31-16:0 LPC or d4-lyso-PAF) [Tarui 2014]
Cofactors in Mus musculus: acetyl-CoA [Harayama 2008, Morimoto 2014, Tarui 2014]
Metals and ions in Mus musculus: Ca2+ (dependent on) [Morimoto 2014]
Activators (+) in Mus musculus: lipopolysaccharide (activity increases in a time-dependent fashion, maximal activation at 0.010 mg/ml lipopolysaccharide) [Svetlov 1997]; the enzyme is activated 1. by a second-order time course after stimulation with platelet-activating factor receptor, 2. by a minute-order time course after LPS stimulation in the MyD88-dependent and p38 MAPK-dependent pathway, and 3. by an hour-order time course after LPS-stimulation in the MyD88-independent and TRIF-independent pathway [Shindou 2005]; the enzyme is rapidly phosphorylated after methylcarbamylplatelet-activating factor stimulation to enhance its enzymatic activity. Knockdown of PKCalpha results in significant decrease of lyso-PAFAT activation after ATP stimulation [Morimoto 2014]
Inhibitors (-) in Mus musculus: Cu2+ [Harayama 2008]; Fe2+ [Harayama 2008]; 1,4-diacetoxy-2-methoxy-5-methyl-3-tetradecanoyloxybenzene [Yamazaki 2013]; 2-methoxy-1,3,4-trihydroxy-5-methylbenzene (i.e. 2-methoxy-1,3,4-trihydroxy-5-methylbenzene, isolated from Penicillium sp. strain F33) [Yamazaki 2013]; 2-methoxy-5-methyl-1,3,4-triacetoxybenzene [Yamazaki 2013]; 2-methoxy-5-methyl-3-octadecanoyloxy-1,4-benzoquinone [Yamazaki 2013]; 2-methoxy-5-methyl-3-tetradecanoyloxy-1,4-benzoquinone (derivative of a metabolite from Penicillium sp. F33 , strong inhibition. Compound also significantly suppresses the gene expression of lyso-PAF acetyltransferase/LPCAT2 in mouse bone marrow-derived macrophages stimulated by lipopolysaccharide) [Yamazaki 2013]; 3,4-dihydroxy-1,2-dimethoxy-5-methylbenzene [Yamazaki 2013]; 3-acetoxy-2-methoxy-5-methyl-1,4-benzoquinone [Yamazaki 2013]; 3-decanoyloxy-2-methoxy-5-methyl-1,4-benzoquinone (derivative of a metabolite from Penicillium sp. F33 , strong inhibition. Compound also significantly suppresses the gene expression of lyso-PAF acetyltransferase/LPCAT2 in mouse bone marrow-derived macrophages stimulated by lipopolysaccharide; not active against lipoxygenase and cyclooxygenases) [Yamazaki 2013]; 3-hexanoyloxy-2-methoxy-5-methyl-1,4-benzoquinone [Yamazaki 2013]; 3-hydroxy-2-methoxy-5-methyl-1,4-benzoquinone [Yamazaki 2013]; Decanoic acid [Yamazaki 2013]; dihydrofumigatin (i.e. 2-methoxy-1,3,4-trihydroxy-5-methylbenzene, isolated from Penicillium sp. strain F33) [Yamazaki 2013]; dodecanoic acid [Yamazaki 2013]; inhibition of lipopolysaccharide-induced platelet activating factor production and gene expression of lysophosphatidylcholine acyltransferase (LPCAT2)/lyso-PAF acetyltransferase by synthetic fumigatin derivatives, compound stability and inhibitory potencies, synthesis and evaluation, overview. Dihydrofumigatin is isolated and identified from Penicillium sp. strain F33. In addition to the efficacy to inhibit the function of lyso/PAF acetyltransferase/LPCAT2, 3-hexanoyloxy-2-methoxy-5-methyl-1,4-benzoquinone, 3-decanoyloxy-2-methoxy-5-methyl-1,4-benzoquinone, and 2-methoxy-5-methyl-3-tetradecanoyloxy-1,4-benzoquinone also inhibit the expression of LPCAT2 mRNA [Yamazaki 2013]; myristic acid [Yamazaki 2013]; octanoic acid [Yamazaki 2013]; palmitic acid [Yamazaki 2013]; 3,4-dichloro-1-(4,5-dichloro-2-methoxyphenyl)-1H-pyrrole-2,5-dione [Tarui 2014]; 3-chloro-1-(3-chloro-4-methoxyphenyl)-4-(2-methoxyphenoxy)-1H-pyrrole-2,5-dione [Tarui 2014]

References:
[Lee 1992] Lee, T.C.; Vallari, D.S.; Snyder, F. 1-Alkyl-2-lyso-sn-glycero-3-phosphocholine acetyltransferase (1992), Methods Enzymol., 209, 396-401.
[Ninio 1988] Ninio, E.; Joly, F.; Bessou, G. Biosynthesis of paf-acether. XI. Regulation of acetyltransferase by enzyme-substrate imbalance (1988), Biochim. Biophys. Acta, 963, 288-294.
[Yamazaki 1994] Yamazaki, R.; Sugatani, J.; Fujii, I.; Kuroyanagi, M.; Umehara, K.; Ueno, A.; Suzuki, Y.; Miwa, M. Development of a novel method for determination of acetyl-CoA:1-alkyl-sn-glycero-3-phosphocholine acetyltransferase activity and its application to screening for acetyltransferase inhibitors. Inhibition by magnolol and honokiol from Magnoliae cortex (1994), Biochem. Pharmacol., 47, 995-1006.
[Garcia 1993] Garcia, C.; Montero, M.; Alvarez, J.; Sanchez Crespo, M. Biosynthesis of platelet-activating factor (PAF) induced by chemotactic peptide is modulated at the lyso-PAF:acetyl-CoA acetyltransferase level by calcium transient and phosphatidic acid (1993), J. Biol. Chem., 268, 4001-4008.
[Svetlov 1997] Svetlov, S.I.; Liu, H.; Chao, W.; Olson, M.S. Regulation of platelet-activating factor (PAF) biosynthesis via coenzyme A-independent transacylase in the macrophage cell line IC-21 stimulated with lipopolysaccharide (1997), Biochim. Biophys. Acta, 1346, 120-130.
[Nomikos 2003] Nomikos, T.N.; Iatrou, C.; Demopoulos, C.A. Acetyl-CoA:1-O-alkyl-sn-glycero-3-phosphocholine acetyltransferase (lyso-PAF AT) activity in cortical and medullary human renal tissue (2003), Eur. J. Biochem., 270, 2992-3000.
[Shindou 2005] Shindou, H.; Ishii, S.; Yamamoto, M.; Takeda, K.; Akira, S.; Shimizu, T. Priming effect of lipopolysaccharide on acetyl-Coenzyme A:lyso-platelet-activating factor acetyltransferase is MyD88 and TRIF independent (2005), J. Immunol., 175, 1177-1183.
[Owen 2005] Owen, J.S.; Baker, P.R.; OFlaherty, J.T.; Thomas, M.J.; Samuel, M.P.; Wooten, R.E.; Wykle, R.L. Stress-induced platelet-activating factor synthesis in human neutrophils (2005), Biochim. Biophys. Acta, 1733, 120-129.
[Tosaki 2007] Tosaki, T.; Sakamoto, H.; Kitahara, J.; Imai, H.; Nakagawa, Y. Enhancement of acetyl-CoA: 1-O-alkyl-2-lyso-sn-glycero-3-phosphocholine acetyltransferase activity by hydrogen peroxide (2007), Biol. Pharm. Bull., 30, 272-278.
[Shindou 2007] Shindou, H.; Hishikawa, D.; Nakanishi, H.; Harayama, T.; Ishii, S.; Taguchi, R.; Shimizu, T. A single enzyme catalyzes both platelet-activating factor production and membrane biogenesis of inflammatory cells: cloning and characterization of acetyl-CoA:lyso-PAF acetyltransferase (2007), J. Biol. Chem., 282, 6532-6539.
[Fragopoulou 2005] Fragopoulou, E.; Iatrou, C.; Demopoulos, C.A. Characterization of acetyl-CoA:lyso-PAF acetyltransferase of human mesangial cells (2005), Mediators Inflamm., 2005, 263-272.
[Kihara 2008] Kihara, Y.; Yanagida, K.; Masago, K.; Kita, Y.; Hishikawa, D.; Shindou, H.; Ishii, S.; Shimizu, T. Platelet-activating factor production in the spinal cord of experimental allergic encephalomyelitis mice via the group IVA cytosolic phospholipase A2-Lyso-PAFAT axis (2008), J. Immunol., 181, 5008-5014.
[Tsoupras 2008] Tsoupras, A.B.; Chini, M.; Tsogas, N.; Fragopoulou, E.; Nomikos, T.; Lioni, A.; Mangafas, N.; Demopoulos, C.A.; Antonopoulou, S.; Lazanas, M.C. Anti-platelet-activating factor effects of highly active antiretroviral therapy (HAART): a new insight in the drug therapy of HIV infection? (2008), AIDS Res. Hum. Retroviruses, 24, 1079-1086.
[Egea 2008] Egea, L.; Gimenez, R.; Lucia, D.; Modolell, I.; Badia, J.; Baldoma, L.; Aguilar, J. Increased production of the ether-lipid platelet-activating factor in intestinal epithelial cells infected by Salmonella enteritidis (2008), Biochim. Biophys. Acta, 1781, 270-276.
[Detopoulou 2009] Detopoulou, P.; Nomikos, T.; Fragopoulou, E.; Antonopoulou, S.; Kotroyiannis, I.; Vassiliadou, C.; Panagiotakos, D.B.; Chrysohoou, C.; Pitsavos, C.; Stefanadis, C. Platelet activating factor (PAF) and activity of its biosynthetic and catabolic enzymes in blood and leukocytes of male patients with newly diagnosed heart failure (2009), Clin. Biochem., 42, 44-49.
[Harayama 2008] Harayama, T.; Shindou, H.; Ogasawara, R.; Suwabe, A.; Shimizu, T. Identification of a novel noninflammatory biosynthetic pathway of platelet-activating factor (2008), J. Biol. Chem., 283, 11097-11106.
[Yamazaki 2013] Yamazaki, Y.; Yasuda, K.; Matsuyama, T.; Ishihara, T.; Higa, R.; Sawairi, T.; Yamaguchi, M.; Egi, M.; Akai, S.; Miyase, T.; Ikari, A.; Miwa, M.; Sugatani, J. A Penicillium sp. F33 metabolite and its synthetic derivatives inhibit acetyl-CoA:1-O-alkyl-sn-glycero-3-phosphocholine acetyltransferase (a key enzyme in platelet-activating factor biosynthesis) and carrageenan-induced paw edema in mice (2013), Biochem. Pharmacol., 86, 632-644.
[Ntzouvani 2013] Ntzouvani, A.; Nomikos, T.; Petrogianni, M.; Dede, V.; Stamatakis, G.; Manios, Y. Effect of fortified milk on lyso-platelet-activating factor acetyltranferase and lipoprotein-associated phospholipase A2 in hypercholesterolemic adults (2013), Eur. J. Lipid Sci. Technol., 115, 142-152.
[Detopoulou 2015] Detopoulou, P.; Fragopoulou, E.; Nomikos, T.; Yannakoulia, M.; Stamatakis, G.; Panagiotakos, D.B.; Antonopoulou, S. The relation of diet with PAF and its metabolic enzymes in healthy volunteers (2015), Eur. J. Nutr., 54, 25-34.
[Morimoto 2014] Morimoto, R.; Shindou, H.; Tarui, M.; Shimizu, T. Rapid production of platelet-activating factor is induced by protein kinase Calpha-mediated phosphorylation of lysophosphatidylcholine acyltransferase 2 protein (2014), J. Biol. Chem., 289, 15566-15576.
[Tarui 2014] Tarui, M.; Shindou, H.; Kumagai, K.; Morimoto, R.; Harayama, T.; Hashidate, T.; Kojima, H.; Okabe, T.; Nagano, T.; Nagase, T.; Shimizu, T. Selective inhibitors of a PAF biosynthetic enzyme lysophosphatidylcholine acyltransferase 2 (2014), J. Lipid Res., 55, 1386-1396.
[Vlachogianni 2015] Vlachogianni, I.C.; Fragopoulou, E.; Stamatakis, G.M.; Kostakis, I.K.; Antonopoulou, S. Platelet activating factor (PAF) biosynthesis is inhibited by phenolic compounds in U-937 cells under inflammatory conditions (2015), Prostaglandins Other Lipid Mediat., 121, 176-183.
[Gavriil 2019] Gavriil, L.; Detopoulou, M.; Petsini, F.; Antonopoulou, S.; Fragopoulou, E. Consumption of plant extract supplement reduces platelet activating factor-induced platelet aggregation and increases platelet activating factor catabolism a randomised, double-blind and placebo-controlled trial (2019), Br. J. Nutr., 121, 982-991 .
[Argyrou 2017] Argyrou, C.; Vlachogianni, I.; Stamatakis, G.; Demopoulos, C.A.; Antonopoulou, S.; Fragopoulou, E. Postprandial effects of wine consumption on platelet activating factor metabolic enzymes (2017), Prostaglandins Other Lipid Mediat., 130, 23-29 .